# TNK2
Organism: Homo sapiens
Modification: phosphorylation
Protein name: Activated CDC42 kinase 1

Substrates and sites (the sources may list a subunit or partner of the modifying enzyme):
1. AKT1: Tyr176 [SIGNOR, dbPTM; PMID 20333297]
2. AR: Tyr269 [PhosphoSite, REACH, RLIMS-P, SIGNOR, Sparser; PMID 20383201, 20623637, 22168167, 22566699, 23424109, 23597703, 25347744, 25699576, 25950519, 26546517, 26814148, 28055971, 30228349, 31819114, 33495411]; Tyr365 [PhosphoSite, REACH, RLIMS-P, SIGNOR; PMID 17494760, 25347744, 25950519]; Tyr535 [PhosphoSite, REACH, Sparser; PMID 21318111, 30228349]
3. H4C14: Tyr89 [PhosphoSite]
4. KDM3A: Tyr1114 [PhosphoSite, SIGNOR, Sparser; PMID 32354028, 25148682]
5. STAT1: Tyr701 [REACH, SIGNOR, Sparser; PMID 28739485]
6. STAT3: Tyr705 [REACH, SIGNOR, Sparser; PMID 28739485]
7. TNK2: Tyr284 [KEA, PhosphoSite, RLIMS-P, SIGNOR, phosphoELM; PMID 14506255, 16472662, 20190765, 20333297, 21637378]
8. WAS: Tyr291 [HPRD, PhosphoSite, phosphoELM]
9. WASL: Ser242 [dbPTM; PMID 16257963]; Tyr256 [NCI-PID, REACH, RLIMS-P, Reactome, Sparser, dbPTM; PMID 14676198, 21857884, 31916311, 16257963, 17389395, 18083107, 19534553]
10. WWOX: Tyr287 [PhosphoSite, REACH, RLIMS-P, Sparser, dbPTM; PMID 16288044, 20432460, 24520212, 33688485]